methylaspartate ammonia-lyase
Rhea reaction RHEA:12829

Enzyme classification: EC 4.3.1.2, methylaspartate ammonia-lyase
Equation: (2S,3S)-3-methyl-L-aspartate = mesaconate + NH4(+)
Left side:
- (2S,3S)-3-methyl-L-aspartate [threo-3-methyl-L-aspartate(1−)]: CHEBI:58724; formula C5H8NO4, charge -1; SMILES C[C@H](C(=O)[O-])[C@H]([NH3+])C(=O)[O-]
Right side:
- mesaconate [mesaconate(2−)]: CHEBI:36986; formula C5H4O4, charge -2; SMILES C/C(=C\C(=O)[O-])C(=O)[O-]
- NH4(+) [ammonium]: CHEBI:28938; formula H4N, charge 1; SMILES [NH4+]
Reaction SMILES (left to right): C[C@H](C(=O)[O-])[C@H]([NH3+])C(=O)[O-]>>C/C(=C\C(=O)[O-])C(=O)[O-].[H][N+]([H])([H])[H]
Status: approved, chemically balanced.
Gene Ontology function: GO:0050096 methylaspartate ammonia-lyase activity
Cross-references: MetaCyc METHYLASPARTATE-AMMONIA-LYASE-RXN; KEGG R03696

Enzymes curated in Swiss-Prot (5 proteins, 4 organisms):
- Carboxydothermus hydrogenoformans (strain ATCC BAA-161 / DSM 6008 / Z-2901): CHY_0582, Methylaspartate ammonia-lyase 2 (Q3AEJ6); CHY_0484, Methylaspartate ammonia-lyase 1 (Q3AEU2; experimental; PMID:22005738)
- Clostridium tetanomorphum: Methylaspartate ammonia-lyase (Q05514; experimental; PMID:13630903, PMID:1420191, PMID:19670200, PMID:22614383)
- Citrobacter amalonaticus: Methylaspartate ammonia-lyase (O66145)
- Haloarcula marismortui (strain ATCC 43049 / DSM 3752 / JCM 8966 / VKM B-1809) (Halobacterium marismortui): mal, Methylaspartate ammonia-lyase (Q5V465)

Literature: PMID:9385136, PMID:22614383, PMID:1531295, PMID:19670200, PMID:1420191, PMID:22005738
